Pathway figure: Regulation of Ral subcellular localization and membrane association
Paper: Ral small GTPase signaling and oncogenesis: more than just 15 minutes of fame. Leanna R. Gentry, et al. Biochim Biophys Acta. ;1843(12):2976-2988. PMC4201770, F4
Text mining of the figure suggests these Mus musculus genes: Icmt, pk, Rce1, Pat

Caption: Regulation of Ral subcellular localization and membrane association. CAAX motif-signaled posttranslational modifications. Ral is geranylgeranylated by GGTase-1 on the first cysteine residue of the CAAX (RalA: CCIL; RalB: CCLL). By the canonical CAAX processing pathway, Ral is then modified at the endoplasmic reticulum (ER) by Ras converting enzyme (Rce1) which cleaves between the two cysteine residues. Isoprenyl cysteine carboxyl methyltransferase (ICMT) then catalyzes methylation of the isoprenylated free cysteine residue, facilitating recruitment to the plasma membrane. A second non-canonical pathway has been described by which Ral is palmitoylated at the cysteine residue at the A1 position by Golgi-associated protein acetyltransferase (PAT) after geranylgeranylation. Palmitate addition is reversible and depalmitoylation is catalyzed by acylprotein thioesterase (APT). Whether this double lipid modified form is associated with a different membrane compartment has not been determined. Ral subcellular localization is also regulated by a dynamic and reversible protein kinase (PK)-mediated phosphorylation and protein phosphatase (PP)-mediated dephosphorylation cycle. RalA and RalB possess distinct C-terminal phosphorylation sites for different protein kinases (PK). Phosphorylation causes dissociation from the plasma membrane and translocation to specific endomembrane compartments, resulting in a switch in effector (E) interaction.
